Pathway: menaquinone biosynthesis
Organism: Haemophilus influenzae (strain PittGG)

Class: Quinol/quinone metabolism

Member: 2-succinyl-5-enolpyruvyl-6-hydroxy-3-cyclohexene-1-carboxylate synthase, gene menD (CGSHiGG_04210), UniProt A5UGA0, EC 2.2.1.9
  isochorismate + 2-oxoglutarate + H(+) = 5-enolpyruvoyl-6-hydroxy-2-succinyl-cyclohex-3-ene-1-carboxylate + CO2 [RHEA:25593]
  Cofactors: Mg(2+), Mn(2+), thiamine diphosphate
  Function: Catalyzes the thiamine diphosphate-dependent decarboxylation of 2-oxoglutarate and the subsequent addition of the resulting succinic semialdehyde-thiamine pyrophosphate anion to isochorismate to yield 2-succinyl-5-enolpyruvyl-6-hydroxy-3-cyclohexene-1-carboxylate (SEPHCHC).
  Evidence for the pathway: by sequence model
